vacuole
Organism: Homo sapiens
Source: Ramilowski location, location

Members (29):
BACE1, CLEC18C, COMT, CPQ, CTSB, CTSH, DHCR24, EFHD2, GLRX2, HEXA, HEXB, LGMN, PGGHG, PVALB, RAB1A, RAB22A, RAB23, RAB24, RAB28, RAB31, RAB33A, RAB7A, RAB7B, RAB9A, RAB9B, STX6, STX8, VPS33A, VPS33B